Source: MetaCyc pathway diagram

Processes:
1. D-galactopyranuronate => aldehydo-D-galacturonate
2. NADPH + aldehydo-D-galacturonate + H+ <=> NADP+ + aldehydo-L-galactonate
   catalysed by: D-galacturonate reductase
3. H+ + NADH + aldehydo-D-galacturonate <=> aldehydo-L-galactonate + NAD+
   catalysed by: D-galacturonate reductase
4. aldehydo-L-galactonate => 2-dehydro-3-deoxy-L-galactonate + H2O
   catalysed by: L-galactonate dehydratase (inhibited by EDTA); L-galactonate dehydratase
5. 2-dehydro-3-deoxy-L-galactonate <=> pyruvate + L-glyceraldehyde
   catalysed by: 2-keto-3-deoxy-L-galactonate aldolase
6. H+ + L-glyceraldehyde + NADPH => glycerol + NADP+

This is the pathway D-galacturonate degradation IV

Identifier: PWY-6491
